Transcription factor: MGA (MAX dimerization protein MGA)
Organism: Homo sapiens
Source: CollecTRI
Content: signed transcription factor to target gene interactions collected from curated and text-mined resources

Targets with no sign in the literature, counted as activated by default (1):
- MGA (MAX dimerization protein MGA): ExTRI; PMID 10464209, 17905980, 23980109
